SCGB3A1
Organism: Homo sapiens
Protein name: Secretoglobin family 3A member 1

Receptors in cell-cell communication lists:
1. MARCO (Macrophage receptor MARCO): listed by Baccin 2019 (via LIANA), CellPhoneDB (via LIANA), CellTalkDB, Cellinker (via LIANA), LIANA consensus, LRdb, NicheNet v1, NicheNet v2, OmniPath ligrecextra, Qiao 2014, Ramilowski 2015, connectomeDB2020, iTALK; secreted ligand; literature supported; predicted; PMID 12847263
2. NOTCH3 (Neurogenic locus notch homolog protein 3): listed by CellPhoneDB (via LIANA), CellTalkDB, LIANA consensus, NicheNet v1, NicheNet v2; predicted; PMID 32103204
3. FGFR4 (Fibroblast growth factor receptor 4): listed by NicheNet v1; predicted